Relations of Homo sapiens CDKL5 in Comparative Toxicogenomics Database, through Pathway Commons
Pathway Commons computed the links between genes from records about chemicals. Many just mean that two genes share a chemical or a treatment in the cited papers.

CDKL5 has its state changed by AQP7 [PMID 11972053, 32406909]; AQP9 [PMID 11972053, 19341753, 32406909]; AS3MT [PMID 28537708, 32406909]; CTSL [PMID 23968587, 32406909]; GSTO1 [PMID 16930657, 32406909]; PNP [PMID 12928150, 19248796, 32406909]; SLCO1B1 [PMID 16479312, 32406909].
CDKL5 is affected by (-)-epigallocatechin 3-gallate [PMID 22079256]; Aflatoxin B2 alpha [PMID 30157460]; FR900359 [PMID 37730182]; Lactic Acid [PMID 30851411]; N(alpha)-methyl-L-tryptophan [PMID 31054353]; Resveratrol [PMID 19167446]; aflatoxin B1 [PMID 22100608, 27153756, 30157460]; all-trans-retinoic acid [PMID 23724009]; amphotericin B [PMID 28534445]; aristolochic acid A [PMID 33212167]; arsenite(3-) [PMID 32406909]; benzo[a]pyrene [PMID 20064835, 27901495]; bisphenol A [PMID 33670352]; cisplatin [PMID 16803524]; coumestrol [PMID 19167446]; doxorubicin [PMID 29803840]; leflunomide [PMID 28988120]; nickel sulfate [PMID 22714537]; potassium chromate [PMID 22079256]; sodium arsenite [PMID 34032870]; trichostatin A [PMID 28542535].
CDKL5 is in a complex with G3BP1.